Operon: ynaI
Organism: Escherichia coli K-12 MG1655
Source: RegulonDB 14.5
Location: 1394891-1395922, reverse strand
Promoter sequences: the transcription start is the capital letter

Genes in order:
1. ynaI (b1330): small conductance mechanosensitive channel YnaI

Transcription units:
- ynaI, from promoter ynaIp, start -51 from ynaI, sequence ttgctacttccttccctgactattgatgatctgaatgaattgtcgcggtaaaatagccccGccaggggtttccggcatgac. Weak evidence.
